Pathway figure: Inositol polyphosphates in insulin homeostasis
Paper: Inositol Pyrophosphates as Mammalian Cell Signals. Anutosh Chakraborty, et al. Sci Signal. ;4(188):re1-re1. PMC3667551, F2
Possible Homo sapiens genes, matched automatically to the figure's text: AKT2, CD36, IPPK, AKT1, AKT3

Caption: Inositol polyphosphates in insulin homeostasis. Inositol pyrophosphates (5-IP7) facilitate insulin secretion from pancreatic β cells (). The secreted hormone signals through its receptors in insulin-responsive tissues and activates the protein kinase Akt through the PI 3-kinase pathway. Insulin also increases inositol pyrophosphate concentrations, which decreases Akt activity in liver, skeletal muscles, and adipose tissues () and thereby maintains homeostasis between insulin release and its signaling.
